Left side:
- (2E)-decenoyl-[ACP]: GENERIC:9639; reactive part O-(S-2E-decenoylpantetheine-4'-phosphoryl)-L-serine residue (CHEBI:78467)
- NADPH [NADPH(4−)]: CHEBI:57783; formula C21H26N7O17P3, charge -4; SMILES NC(=O)C1=CN([C@@H]2O[C@H](COP(=O)([O-])OP(=O)([O-])OC[C@H]3O[C@@H](n4cnc5c(N)ncnc54)[C@H](OP(=O)([O-])[O-])[C@@H]3O)[C@@H](O)[C@H]2O)C=CC1
- H(+) [hydron]: CHEBI:15378; formula H, charge 1; SMILES [H+]
Right side:
- decanoyl-[ACP]: GENERIC:9640; reactive part O-(S-decanoylpantetheine-4'-phosphoryl)-L-serine residue (CHEBI:78468)
- NADP(+) [NADP(3−)]: CHEBI:58349; formula C21H25N7O17P3, charge -3; SMILES NC(=O)c1ccc[n+]([C@@H]2O[C@H](COP(=O)([O-])OP(=O)([O-])OC[C@H]3O[C@@H](n4cnc5c(N)ncnc54)[C@H](OP(=O)([O-])[O-])[C@@H]3O)[C@@H](O)[C@H]2O)c1
Reaction SMILES (left to right): *N[C@@H](COP(=O)([O-])OCC(C)(C)[C@@H](O)C(=O)NCCC(=O)NCCSC(=O)/C=C/CCCCCCC)C(*)=O.NC(=O)C1=CN([C@@H]2O[C@H](COP(=O)([O-])OP(=O)([O-])OC[C@H]3O[C@@H](N4C=NC5=C4N=CN=C5N)[C@H](OP(=O)([O-])[O-])[C@@H]3O)[C@@H](O)[C@H]2O)C=CC1.[H+]>>*N[C@@H](COP(=O)([O-])OCC(C)(C)[C@@H](O)C(=O)NCCC(=O)NCCSC(=O)CCCCCCCCC)C(*)=O.NC(=O)C1=CC=C[N+]([C@@H]2O[C@H](COP(=O)([O-])OP(=O)([O-])OC[C@H]3O[C@@H](N4C=NC5=C4N=CN=C5N)[C@H](OP(=O)([O-])[O-])[C@@H]3O)[C@@H](O)[C@H]2O)=C1
Status: approved, chemically balanced.

Enzymes curated in Swiss-Prot (9 proteins, 5 organisms):
- Homo sapiens (Human): FASN, Fatty acid synthase (P49327; physiological direction left-to-right; experimental; PMID:7567999, PMID:8962082, PMID:9356448); MECR, Enoyl-[acyl-carrier-protein] reductase, mitochondrial (Q9BV79; physiological direction left-to-right; curator inference; PMID:12654921, PMID:18479707)
- Bos taurus (Bovine): FASN, Fatty acid synthase (Q71SP7; physiological direction left-to-right; curator inference; PMID:16772574); MECR, Enoyl-[acyl-carrier-protein] reductase, mitochondrial (Q7YS70; physiological direction left-to-right; curator inference; PMID:12654921)
- Gallus gallus (Chicken): FASN, Fatty acid synthase (P12276; physiological direction left-to-right; by similarity)
- Mus musculus (Mouse): Fasn, Fatty acid synthase (P19096; physiological direction left-to-right; by similarity); Mecr, Enoyl-[acyl-carrier-protein] reductase, mitochondrial (Q9DCS3; physiological direction left-to-right; by similarity)
- Rattus norvegicus (Rat): Fasn, Fatty acid synthase (P12785; physiological direction left-to-right; by similarity); Mecr, Enoyl-[acyl-carrier-protein] reductase, mitochondrial (Q9Z311; physiological direction left-to-right; by similarity)

Literature: PMID:7567999, PMID:9356448, PMID:8962082

These participants make up RHEA:41864: (2E)-decenoyl-[ACP] + NADPH + H(+) = decanoyl-[ACP] + NADP(+)
